Reaction: NADH + ethane + H(+) + O2 = ethanol + NAD(+) + H2O
Mass and charge balanced.
Compounds:
- NADH (MNXM10; chebi:57945), C21H27N7O14P2, charge -2, SMILES NC(=O)C1=CN([C@@H]2O[C@H](COP(=O)([O-])OP(=O)([O-])OC[C@H]3O[C@@H](N4C=NC5=C4N=CN=C5N)[C@H](O)[C@@H]3O)[C@@H](O)[C@H]2O)C=CC1
- ethane (MNXM11523; chebi:42266), C2H6, charge 0, SMILES CC
- H(+) (MNXM1; mnx:PROTON), H, charge 1, SMILES [H+]
- O2 (MNXM735438; chebi:15379), O2, charge 0, SMILES O=O
- ethanol (MNXM1108092; chebi:16236), C2H6O, charge 0, SMILES CCO
- NAD(+) (MNXM8; chebi:57540), C21H26N7O14P2, charge -1, SMILES NC(=O)C1=CC=C[N+]([C@@H]2O[C@H](COP(=O)([O-])OP(=O)([O-])OC[C@H]3O[C@@H](N4C=NC5=C4N=CN=C5N)[C@H](O)[C@@H]3O)[C@@H](O)[C@H]2O)=C1
- H2O (WATER; mnx:WATER), H2O, charge 0, SMILES [H]O[H]

The same reaction in each source database:
- SABIO-RK: NADH + H+ + O2 + Ethane = NAD+ + H2O + Ethanol

Names: methane monooxygenase (soluble)
EC numbers: 1.14.13.25 (methane monooxygenase (soluble))
Source identifiers: SABIO-RK 7105
MetaNetX MNXR133193
